Relations of Homo sapiens SLC11A1 in PhosphoSitePlus, through Pathway Commons

SLC11A1 has its phosphorylation controlled by SRC [PMID 29723216].